Curated chemical-gene interactions, Comparative Toxicogenomics Database
Organism: Rattus norvegicus

Effects on cell and tissue processes:
- [[baicalein affects regulation of cellular response to drug] which results in decreased metabolism of Ticagrelor] which results in decreased abundance of the compound, in Microsomes, Liver (PMID 38401715)
- [[Curcumin affects regulation of cellular response to drug] which results in decreased metabolism of Ticagrelor] which results in decreased abundance of the compound, in Microsomes, Liver (PMID 38401715)
- [[enasidenib affects regulation of cellular response to drug] which results in decreased metabolism of Ticagrelor] which results in decreased abundance of the compound, in Microsomes, Liver (PMID 38401715)
- [[fedratinib affects regulation of cellular response to drug] which results in decreased metabolism of Ticagrelor] which results in decreased abundance of the compound, in Microsomes, Liver (PMID 38401715)
- [[myricetin affects regulation of cellular response to drug] which results in decreased metabolism of Ticagrelor] which results in decreased abundance of the compound, in Microsomes, Liver (PMID 38401715)
- [[napabucasin affects regulation of cellular response to drug] which results in decreased metabolism of Ticagrelor] which results in decreased abundance of the compound, in Microsomes, Liver (PMID 38401715)
- [[olmutinib affects regulation of cellular response to drug] which results in decreased metabolism of Ticagrelor] which results in decreased abundance of the compound, in Microsomes, Liver (PMID 38401715)
- [[pexidartinib affects regulation of cellular response to drug] which results in decreased metabolism of Ticagrelor] which results in decreased abundance of the compound, in Microsomes, Liver (PMID 38401715)
- [[ponatinib affects regulation of cellular response to drug] which results in decreased metabolism of Ticagrelor] which results in decreased abundance of the compound, in Microsomes, Liver (PMID 38401715)
- [[Quercetin affects regulation of cellular response to drug] which results in decreased metabolism of Ticagrelor] which results in decreased abundance of the compound, in Microsomes, Liver (PMID 38401715)
- [[Resveratrol affects regulation of cellular response to drug] which results in decreased metabolism of Ticagrelor] which results in decreased abundance of the compound, in Microsomes, Liver (PMID 38401715)
- [[XL147 affects regulation of cellular response to drug] which results in decreased metabolism of Ticagrelor] which results in decreased abundance of the compound, in Microsomes, Liver (PMID 38401715)

Compound: AR C124910XX (MeSH C561701)
